Complex: High-throughput cluster 113
Organism: Saccharomyces cerevisiae S288C
Source: YHTP2008, clusters from affinity purification and mass spectrometry

Subunits:
TPS1
TPS2
TPS3
TSL1

Related known complex: alpha,alpha-trehalose-phosphate synthase complex (UDP-forming)